# 9-Hydroxy-12-oxo-10(E),15(Z)-octadecadienoic acid
KEGG compound C21923

Properties
- Formula: C18H30O4
- Exact mass: 310.2144
- Mol weight: 310.43

Reactions
- (9Z,15Z)-(13S)-12,13-Epoxyoctadeca-9,11,15-trienoic acid + H2O <=> 9-Hydroxy-12-oxo-10(E),15(Z)-octadecadienoic acid (R12140)
- 9-Hydroxy-12-oxo-10(E),15(Z)-octadecadienoic acid + NADPH + H+ <=> 9-Hydroxy-12-oxo-15(Z)-octadecenoic acid + NADP+ (R12141, EC 1.3.1.-)

Pathways
- alpha-Linolenic acid metabolism (map00592)
- Biosynthesis of secondary metabolites (map01110)

Cross-references
- PubChem: 376218956
